Organism: Homo sapiens

Components:
- the complex Casein kinase II complex, CSNK2A1 variant (CPX-914)
- RING1 (E3 ubiquitin-protein ligase RING1, UniProt Q06587)
- PCGF3 (Polycomb group RING finger protein 3, UniProt Q3KNV8)
- YAF2 (YY1-associated factor 2, UniProt Q8IY57)
- AUTS2 (Autism susceptibility gene 2 protein, UniProt Q8WXX7)

All protein subunits: AUTS2, CSNK2A1, CSNK2B, PCGF3, RING1, YAF2
EC: 2.7.11.1
Rhea reactions: RHEA:rhea17989, RHEA:46608
Evidence: biological system reconstruction evidence based on inference from background scientific knowledge used in manual assertion (ECO:0005547)
References: PMID 25519132, PMID 22325352, PMID 35431798, PMID 33202645

Complex: Non-canonical polycomb repressive complex 1.3, RING1-YAF2-CKIIA1 variant
Complex Portal accession: CPX-2290
Also called: ncPRC1.4 complex; Non-canonical PRC1 complex

Acts as a transcriptional activator. Lacks ubiquitin ligase activity potentially due to phosphorylation by casein kinase 2. The neuronal transcription factor AUTS2, recruits the EP300 transcriptional co-activator to promote gene activation.

Properties: The RING1 and PCGF component associate through extensive contacts between partially hydrophilic surfaces of their RING fingers, forming a heterodimeric RING ubiquitin ligase.

Gene Ontology: chromatin (GO:0000785); heterochromatin formation (GO:0031507); PRC1 complex (GO:0035102); positive regulation of DNA-templated transcription (GO:0045893)